andilesin A (cpd32421) in ModelSEED biochemistry

formula C25H32O6, charge 0, mass 428.524; SMILES CC1(C)OC(=O)C=C[C@@]2(C)[C@H]1CC[C@]13C[C@]4(C)C(=O)[C@](C)(C[C@@H]21)[C@]31COC(=O)[C@H]1[C@H]4O; InChIKey SJSNDUDHAXBERS-ABGUQTIISA-N

MetaCyc CPD-17339

Formed in:
- Donor-H2 + andilesin D <=> Acceptor + andilesin A (rxn44059)
Consumed in:
- Acetyl-CoA + andilesin A <=> CoA + acetyl-andilesin A (rxn45901)